Complex: AcrAB-TolC multidrug efflux transport complex
Organism: Escherichia coli K-12
Complex Portal accession: CPX-4263
Assembly: Heterododecamer

Responsible for the transport of xenobiotics, such as drugs, out of the cell, in particular from the periplasm. Single-component efflux transporters remove toxic compounds from the cytoplasm to the periplasmic space where tolC-dependent transporters expel them from the cell. Capable of recognizing a wide range of dissimilar lipophilic and amphiphilic substrates that may differ in structure, size or electrical charge. These include beta-lactams, quinolones, tetracyclines, chloramphenicol and steroid hormones. Substrate specificity is conferred by a pair of large periplasmic loops containing more than 300 amino acid residues each. Member of the Resistance-Nodulation-Division (RND) family of efflux pumps.

Properties: Homotrimeric acrB is arranged into a porter and a funnel domain, with each protomer comprising 12 transmembrane helices and two separate periplasmic loops. Each protomer adopts one of three different conformational states and operate a rotational cycle that includes the accessing, binding, and extrusion of the xenobiotic towards the tolC channel and thus to the exterior of the cell. Initial ligand binding allosterically couples and synchronizes with channel opening mediated through the repacking of protein-protein interfaces. Ligand binding in the apo state instigates quaternary structural changes in acrB that are communicated to the periplasmic component of the pump, acrA, which in turn repacks to trigger tertiary structural changes in tolC that open the channel from a sealed resting state. The repacking to acrA is critical to seal the gaps in the pump, which would otherwise allow substrate to leak into the periplasm. Three TolC protomers assemble to form a continuous, solvent-accessible conduit over 140 A long that spans both the outer membrane and periplasmic space.

Gene Ontology: xenobiotic detoxification by transmembrane export across the cell outer membrane (GO:0140330); periplasmic side of plasma membrane (GO:0098567); xenobiotic transmembrane transporter activity (GO:0042910); efflux pump complex (GO:1990281)

Components:
tolC (Outer membrane protein TolC, UniProt P02930), 3 copies
acrA (Multidrug efflux pump subunit AcrA, UniProt P0AE06), 6 copies
acrB (Multidrug efflux pump subunit AcrB, UniProt P31224), 3 copies

EMDB maps: EMD-8636
Evidence: physical interaction evidence used in manual assertion (ECO:0000353); wwpdb:5V5S
References: PMID 26113845, PMID 12426336, PMID 28355133